valienone-7-phosphate (cpd25781) in ModelSEED biochemistry

formula C7H9O8P, charge -2, mass 254.0; SMILES O=C1C=C(COP(=O)([O-])[O-])[C@@H](O)[C@H](O)[C@H]1O; InChIKey OIBXQBFLSXHTEZ-VQVTYTSYSA-L

Synonyms: [(4R,5S,6R)-4,5,6-trihydroxy-3-oxocyclohex-1-en-1-yl]methyl phosphate; valienone 7-phosphate

MetaCyc CPD-9667; ChEBI 111522

Formed in:
- ATP + valienone <=> ADP + H+ + valienone-7-phosphate (rxn25389, EC 2.7.1.214)
- validone-7-phosphate => 2 H+ + valienone-7-phosphate (rxn25391)
- validoxylamine A => valienone-7-phosphate + validone-7-phosphate (rxn25392)
- NAD + validone-7-phosphate <=> NADH + H+ + valienone-7-phosphate (rxn46219)
Consumed in:
- valienone-7-phosphate + Donor-H2 <=> Acceptor + valienol 7-phosphate (rxn47868)